1-Hydroxychlordene
KEGG compound C14699
Also called: Chlordene hydroxide

## Properties
- Formula: C10H6Cl6O
- Exact mass: 351.855
- Mol weight: 354.872

## Cross-references
- CAS: 2597-11-7
- PubChem: 17395698
- ChEBI: 34091
- NIKKAJI: J124.091I
